Organism: Bacillus subtilis 168
Source: DBTBS 4.1

Genes
Genes Synonyms Direction Genome position Function COG ID
yqzD
+ 2576367..2576720

 
yqzC
+ 2576717..2577181 COG1559R

Operon evidence: Genome analysis
Reference:

Promoters

Binding factor Regulation Location Absolute position Binding seq.(cis-element) Experimental evidence
Spo0A Negative ND ND ND Molle V, et al. (2003): GS CH

Terminator

Terminator sequence Absolute position Position from stop codon Free energy [kcal/mol] Downstream of
TTAACACGATAAAAAAACAGGCTGACTCAGCCTGTTTTTTTCATCCAAA
                 >>>>>>>   <<<<<<<
2577187..2577203
6..22
-11.9
yqzC

Regulated operon: yqzDC
